# Pentobarbital sodium
KEGG compound C07423

## Properties
* Formula: C11H17N2O3. Na
* Exact mass: 248.1137
* Mol weight: 248.254

## Classification
* Animal drugs in Japan > 91  Agents affecting nervous system > 912  Hypnotics and sedatives > 9121  Barbituric acids, thiobarbituric acids and preparations

## Comment
* Same as: D00500

## Cross-references
* CAS: 57-33-0
* PubChem: 9627
* ChEBI: 189244 7984
* NIKKAJI: J378.224G
